Regulon: serC regulon
Species: Bradyrhizobium sp. BTAi1
Database: RegPrecise 3
Biological process: Serine biosynthesis
Regulator family: RF00517
Regulog: serC - Rhizobiales
Regulator type: RNA regulatory element
Size: 2 genes in 1 operons
Method: comparative genomics reconstruction; positions are relative to the first gene's start codon

Regulated operons:
- serC-serA. Element: AGCGGGACACCTCCC... at -50 (score 63.4). Genes: serC (BBta_1825): Phosphoserine aminotransferase (EC 2.6.1.52); serA (BBta_1826): D-3-phosphoglycerate dehydrogenase (EC 1.1.1.95).
